Pathway: S-adenosyl-L-methionine biosynthesis
Organism: Streptococcus uberis (strain ATCC BAA-854 / 0140J)

Class: Amino-acid biosynthesis

Sub-pathway: S-adenosyl-L-methionine from L-methionine
Step 1 of 1: S-adenosylmethionine synthase, gene metK (SUB1211), UniProt B9DSM6, EC 2.5.1.6
  L-methionine + ATP + H2O = S-adenosyl-L-methionine + phosphate + diphosphate [RHEA:21080]
  Cofactors: Mg(2+), K(+)
  Location: Cytoplasm
  Evidence for the pathway: by sequence model
